ANKRD40: innate immunity interactions
Curated in InnateDB. Organism: Homo sapiens.

- AHCY interacts with ANKRD40 (physical association). two hybrid, PMID 25416956